A lipid-related gene of Arabidopsis thaliana (LIPID MAPS Proteome Database).

EC Number: 3.-.-.-
Summary: Encodes a gibberellin (GA) receptor ortholog of the rice GA receptor gene (OsGID1). Has GA-binding activity, showing higher affinity to GA4. Interacts with DELLA proteins in vivo in the presence of GA4.
KEGG pathways: Plant hormone signal transduction
BioCyc pathways: isoflavonoid biosynthesis II
GO function: hydrolase activity (IEA)
GO process: floral organ morphogenesis (IGI); gibberellic acid mediated signaling pathway (IEA); gibberellin mediated signaling pathway (IGI); positive regulation of gibberellic acid mediated signaling pathway (IGI); raffinose family oligosaccharide biosynthetic process (IGI); response to gibberellin (IGI)
GO component: nucleus (IEA)
Domains: Alpha/Beta hydrolase fold; Alpha/beta hydrolase fold-3; Lipase, GDXG, active site

This is GID1B, gibberellin receptor GID1B (Arabidopsis thaliana).